L-leucine biosynthesis in Leifsonia xyli subsp. xyli (strain CTCB07)

Class: Amino-acid biosynthesis

Sub-pathway: L-leucine from 3-methyl-2-oxobutanoate
Step 1 of 4: 2-isopropylmalate synthase, gene leuA (Lxx14490), UniProt Q6AED3, EC 2.3.3.13
  3-methyl-2-oxobutanoate + acetyl-CoA + H2O = (2S)-2-isopropylmalate + CoA + H(+) [RHEA:21524]
  Cofactors: Mg(2+)
  Location: Cytoplasm
  Function: Catalyzes the condensation of the acetyl group of acetyl-CoA with 3-methyl-2-oxobutanoate (2-ketoisovalerate) to form 3-carboxy-3-hydroxy-4-methylpentanoate (2-isopropylmalate).
  Evidence for the pathway: by sequence model
Step 2 of 4: 3-isopropylmalate dehydratase large subunit, gene leuC (Lxx09660), UniProt Q6AFK7, EC 4.2.1.33
  (2R,3S)-3-isopropylmalate = (2S)-2-isopropylmalate [RHEA:32287]
  Cofactors: [4Fe-4S] cluster
  Evidence for the pathway: by sequence model
Step 2 of 4: 3-isopropylmalate dehydratase small subunit, gene leuD (Lxx09680), UniProt Q6AFK6, EC 4.2.1.33
  (2R,3S)-3-isopropylmalate = (2S)-2-isopropylmalate [RHEA:32287]
  Evidence for the pathway: by sequence model
Step 3 of 4: 3-isopropylmalate dehydrogenase, gene leuB (Lxx13130), UniProt Q6AEP6, EC 1.1.1.85
  (2R,3S)-3-isopropylmalate + NAD(+) = 4-methyl-2-oxopentanoate + CO2 + NADH [RHEA:32271]
  Cofactors: Mg(2+), Mn(2+)
  Location: Cytoplasm
  Evidence for the pathway: by sequence model
